MNXR121497: reaction in the MetaNetX namespace

Reaction: CO2 + 2-Oxo-8-methylthiooctanoic acid = 3-carboxy-8-(methylsulfanyl)-2-oxooctanoate + 2 H(+)
Mass and charge balanced.

The same reaction in each source database:
- MetaCyc RXN-18205: 3-carboxy-8-(methylsulfanyl)-2-oxooctanoate + H+ => 8-(methylsulfanyl)-2-oxooctanoate + CO2
- ModelSEED rxn47369: H+ + 3-carboxy-8-(methylsulfanyl)-2-oxooctanoate = CO2 + 8-Methylthio-2-octanoic acid
